Pathway figure: Pathway for ABA accumulation and catabolism in anthers under cold stress
Paper: Regulatory Networks in Pollen Development under Cold Stress. Kamal D. Sharma, et al. Front Plant Sci. 2016;7:402. PMC4814731, F3

Caption: Pathway for ABA accumulation and catabolism in anthers under cold stress. Less amount of ABA accumulated in cold-stressed cold-tolerant anthers compared to susceptible ones, owing to reduced synthesis and increased degradation of ABA. Though, no evidence so far in anthers, ethylene, in plant leaves, positively regulate synthesis of ABA8ox1, 2, and 3, the enzymes required for ABA catabolism. Dotted lines indicate several chemical reactions; the ? Indicates absence of knowledge in anthers; the ∗∗ indicates evidence from leaves; the arrows show the increased and the blocked lines the decreased expression. ABA, abscisic acid; ZEP1, zeaxanthin epoxidase 1; NCED3, 9-cis-epoxycarotenoid dioxygenase3; ABA8ox1, ABA8′-hydroxylase 1; ABA8ox2, ABA8′-hydroxylase 2.
